Text mining of the figure suggests these Homo sapiens genes: NFKB1, AKT1, AKT3, RELA, PIK3CD, RAC3, REL, AKT2, RHOG, RAC2, PIK3CA, RELB, PIK3R6, RAC1, PIK3R3, PIK3CB, CASP9, PIK3CG, PIK3R5, NFKB2, PIK3R4, IKBKG, BAD, CHUK, IKBKB

Caption: Part of Pancreatic cancer pathway adapted from KEGG showing the gene-gene interactions. → implies activation and ⊣ implies inhibition. The rectangles with solid line represent valid genes mapped to the pathway. They are referred to by the name of the genes. +p denotes phosphorylation. For example, PKB/Akt activates IKK through phosphorylation. IKK in turn activates NFkB. Thus, PKB/Akt indirectly activates NFkB. The rectangles with dotted lines are genetic sequence that do not have Entrez Gene ID and not mappable to pathway. We cannot yet associate them to some pathway. We denote them as unresolved genes. They are referred to by GenBank Accession numbers.
Paper: Pathway-BasedFeature Selection Algorithm for Cancer Microarray Data. Nirmalya Bandyopadhyay, et al. Adv Bioinformatics. 2009;2009:532989. PMC2831238, Figure 1
Pathway figure: Part of Pancreatic cancer pathway adapted from KEGG showing the gene-gene interactions
